notoamide S (cpd32950) in ModelSEED biochemistry

formula C26H33N3O3, charge 0, mass 435.565; SMILES C=CC(C)(C)c1[nH]c2c(CC=C(C)C)c(O)ccc2c1C[C@@H]1NC(=O)[C@@H]2CCCN2C1=O; InChIKey ZGWIWQJHQKPWGB-PMACEKPBSA-N

Synonyms: (3S,8aS)-3-{[6-hydroxy-2-(2-methylbut-3-en-2-yl)-7-(3-methylbut-2-en-1-yl)-1H-indol-3-yl]methyl}hexahydropyrrolo[1,2-a]pyrazine-1,4-dione

MetaCyc CPD-17357; ChEBI 145683

Formed in:
- DMAPP + 6-hydroxy-deoxybrevianamide E => PPi + notoamide S (rxn45390)
Consumed in:
- notoamide S => 2 H+ + notoamide E (rxn40866)
- notoamide S <=> 2 H+ + notoamide T (rxn42609)